A KEGG ortholog group

Diseases:
- Autosomal dominant intellectual developmental disorder (H00773)

Functional classification:
- KEGG Orthology (KO) > Brite Hierarchies > Protein families: genetic information processing > Chromosome and associated proteins
- Chromosome and associated proteins > Eukaryotic type > Nucleosome assembly factors > Histone chaperones > NAPs (Nucleosome assembly proteins)

This ortholog is template-activating factor I.
KEGG ortholog K11290
Symbol: SET, TAF1, I2PP2A

Genes in model organisms:
- Homo sapiens (human): SET, SETSIP
- Mus musculus (house mouse): Set
- Drosophila melanogaster (fruit fly): Set
- Caenorhabditis elegans (nematode): spr-2
- Arabidopsis thaliana (thale cress): NRP2, NRP1
- Rattus norvegicus (rat): Set, Setsip, 313310
- Danio rerio (zebrafish): setb, seta
- Oryza sativa japonica (Japanese rice): 4329757, 4336046

References:
- Shikama N et al. Functional interaction between nucleosome assembly proteins and p300/CREB-binding protein family coactivators. Mol Cell Biol 20:8933-43 (2000) doi:10.1128/MCB.20.23.8933-8943.2000
- Wen C et al. spr-2, a suppressor of the egg-laying defect caused by loss of sel-12 presenilin in Caenorhabditis elegans, is a member of the SET protein subfamily. Proc Natl Acad Sci U S A 97:14524-9 (2000) doi:10.1073/pnas.011446498
